# Cinacalcet
KEGG drug group DG00513

## Class
Metabolizing enzyme substrate
DG01633  CYP3A/CYP3A4 substrate
DG02913  CYP3A4 substrate
Metabolizing enzyme inhibitor
DG01645  CYP2D6 inhibitor

## Members
D03504  Cinacalcet (USAN)
D03505  Cinacalcet hydrochloride (JAN/USAN)  <JP/US>

## Comment
ATC code: H05BX01
